Caption: A simplified diagram of the angiogenesis pathway with anti-angiogenic targets and select compounds exploiting them. Legend: VEGF: vascular endothelial growth factor, bFGF: fibroblast growth factor, PDGF: platelet derived growth factor, AT-III: antithrombin III, PSMA: prostate specific membrane antigen.
Paper: Angiogenesis Inhibitors in the treatment of Prostate Cancer. Paul G. Kluetz, et al. Expert Opin Pharmacother. ;11(2):233-247. PMC2811534, F1
Pathway figure: Simplified diagram of the angiogenesis pathway with anti-angiogenic targets and select compounds exploiting them
